enviPath rule [2-halo]Maleylacetate derivative + tetrahalo-cis,cis-Muconate + [mono-, di-, or tri-halo]cis,cis-Muconate derivative + 3,5-Dichloro-2-methylmuconate > Succinate + Malonate + 2-Methyl-3-oxoadipate: [#8-:8]-[#6:6](=[O:7])-[#6:5](\[#17,#35,#53:14])=[#6:4](\[#17,#35,#53])/[#6:3](/[#17,#35,#53])=[#6:2](/[#17,#35,#53])-[#6:1](-[#8-:16])=[O:17]>>[#8]-[#6:3](-[#6:2]-[#6:1](-[#8-:16])=[O:17])-[#6:4](-[#8-])=O.[#8-:8]-[#6:6](=[O:7])-[#6:5]-[#17,#35,#53:14]

[#8-:8]-[#6:6](=[O:7])-[#6:5](\[#17,#35,#53:14])=[#6:4](\[#17,#35,#53])/[#6:3](/[#17,#35,#53])=[#6:2](/[#17,#35,#53])-[#6:1](-[#8-:16])=[O:17]
[#8]-[#6:3](-[#6:2]-[#6:1](-[#8-:16])=[O:17])-[#6:4](-[#8-])=O.[#8-:8]-[#6:6](=[O:7])-[#6:5]-[#17,#35,#53:14]